Organisms with evidence: Mycobacterium tuberculosis H37Rv
Source: MetaCyc
The source copy stores no step order; order and directions below are inferred from shared metabolites.

Steps:
1. menaquinol-9 + an oxidized unknown electron carrier => menaquinone-9 + a reduced unknown electron carrier
   no enzyme is linked to this step in the database
2. menaquinone-9 + a reduced unknown electron carrier => β-dihydromenaquinone-9 + an oxidized unknown electron carrier (EC 1.3.99.38)
   enzyme: menaquinone-9 β-reductase [Mycobacterium tuberculosis], encoded by menJ (Rv0561c); located in cell wall (sensu Actinobacteria)

Genes (1): menJ

The pathway described above is: β-dihydromenaquinone-9 biosynthesis

Identifier: PWY-7993
Synonyms: β-dihydromenaquinone-9 biosynthesis; S881 biosynthesis
Pathway class: Quinol and Quinone Biosynthesis
Expected taxonomic range: Bacteria
